Pathway: GMP biosynthesis via salvage pathway
Organism: Streptococcus mutans serotype c (strain ATCC 700610 / UA159)

Class: Purine metabolism

Sub-pathway: GMP from guanine
Step 1 of 1: Hypoxanthine-guanine phosphoribosyltransferase, gene hpt (SMU_14), UniProt Q8DWM8, EC 2.4.2.8
  hypoxanthine + 5-phospho-alpha-D-ribose 1-diphosphate => IMP + diphosphate [RHEA:17973]
  guanine + 5-phospho-alpha-D-ribose 1-diphosphate => GMP + diphosphate [RHEA:25424]
  Cofactors: Mg(2+)
  Location: Cytoplasm
  Function: Purine salvage pathway enzyme that catalyzes the transfer of the ribosyl-5-phosphate group from 5-phospho-alpha-D-ribose 1-diphosphate (PRPP) to the N9 position of the 6-oxopurines hypoxanthine and guanine to form the corresponding ribonucleotides IMP (inosine 5'-monophosphate) and GMP (guanosine 5'-monophosphate), with the release of PPi.
  Evidence for the pathway: by similarity
